RGL2 regulon
Arabidopsis thaliana, ATRM (Arabidopsis Transcriptional Regulatory Map)

Regulator gene: AT3G03450, RGA-like 2

Activated targets (4):
- XERICO (AT2G04240), RING/U-box superfamily protein: PMID 18941053
- NTL8 (AT2G27300), NTM1-like 8: PMID 18363782
- ABI5 (AT2G36270), Basic-leucine zipper (bZIP) transcription factor family protein: PMID 18941053
- ABI3 (AT3G24650), AP2/B3-like transcriptional factor family protein: PMID 16916886

Repressed targets (1):
- ZFP8 (AT2G41940), zinc finger protein 8: PMID 17704233
